WILSON_FLOWERING-MUTANT/ISOGENIC-CONTROL_DN
Arabidopsis thaliana, PlantGSEA

Negative expression of list of non-redundant genes that were  differentially expressed comparing flowering mutants to their near isogenic controls (TableS2 PubmedID:15908439)

The transition to flowering occurs at the shoot apex; however, most of the characterized genes that affect the timing of floral induction are expressed throughout the plant. To further our understanding of these genes and the flowering process, the vegetative molecular phenotypes of 16 Arabidopsis mutants associated with the major flowering initiation pathways were assayed using a 13,000 clone microarray under two different conditions that affect flowering. All mutants showed at least one change in gene expression other than the mutant flowering gene. Metabolism- and defence-related pathways were the areas with the most frequent gene expression changes detected in the mutants. Several genes such as EARLI1 were differentially expressed in a number of flowering mutants from different flowering pathways. Analysis of the promoter regions of genes differentially expressed identified common promoter elements, indicating some form of common regulation

Authors: Liming Lai and Xijin Ge
Collection: Literature

Genes (72):
FAD7, AT2G33830, PDF1.2, AT5G53490, AT5G10040, AT4G08510, FLC, FSD1, AT5G24490, AT3G47070, AT4G33720, MAP18, STP1, SEP1, AT4G39675, RPL21C, ATSDI1, NRT1.5, AT2G05540, ATMS1, CA2, MEE14, RBP45B, AT3G13590, AILP1,
DELTA-TIP, AT2G32150, CRY2, HIT3, AT1G74940, STR18, AST56, AGP30, AVP1, AT2G43590, TIP2;3, GUN5, AT4G27450, P5CS1, EMB3127, SPX1, VSP1, LCR67, VSP2, BGAL4, ERF14, AT5G03545, GLDP1, AGP24, RHS13,
PSBR, AT5G51300, HESO1, J8, FER1, CP12-2, AT4G26010, PORB, CSD2, AT1G56220, BGLU18, DR4, AT1G19530, AT5G40710, LSU1, PDF1.3, ALDH10A8, UBP1, AT3G15450, AT5G57625, AGP3, DYL1
